ribosylpyrimidine nucleosidase
Rhea reaction RHEA:56816

Enzyme classification: EC 3.2.2.8, ribosylpyrimidine nucleosidase
Equation: a pyrimidine ribonucleoside + H2O = a pyrimidine nucleobase + D-ribose
Left side:
- a pyrimidine ribonucleoside: CHEBI:141014; formula C9H9N2O4R4, charge 0; SMILES *C1=NC(=*)N([C@@H]2O[C@H](CO)[C@@H](O)[C@H]2O)C(*)=C1*
- H2O [water]: CHEBI:15377; formula H2O, charge 0; SMILES O
Right side:
- a pyrimidine nucleobase [pyrimidine nucleobase]: CHEBI:26432; formula C4HN2R4, charge 0; SMILES *C1=NC(=*)NC(*)=C1*
- D-ribose [D-ribofuranose]: CHEBI:47013; formula C5H10O5, charge 0; SMILES OC[C@H]1OC(O)[C@H](O)[C@@H]1O
Reaction SMILES (left to right): *C1=NC(=*)N([C@@H]2O[C@H](CO)[C@@H](O)[C@H]2O)C(*)=C1*.[H]O[H]>>*C1=NC(=*)NC(*)=C1*.OC[C@H]1OC(O)[C@H](O)[C@@H]1O
Status: approved, chemically balanced.
Gene Ontology function: GO:0050263 ribosylpyrimidine nucleosidase activity
Cross-references: EcoCyc RIBOSYLPYRIMIDINE-NUCLEOSIDASE-RXN; MetaCyc RIBOSYLPYRIMIDINE-NUCLEOSIDASE-RXN; KEGG R02172
General form of 2 reaction(s):
- uridine + H2O = D-ribose + uracil (RHEA:15577)
- cytidine + H2O = cytosine + D-ribose (RHEA:27958)

Enzymes curated in Swiss-Prot (29 proteins, 29 organisms):
- Caenorhabditis elegans: Y43F8C.13, Nucleoside hydrolase (Q9XWN7; experimental; PMID:12777783)
- Dictyostelium discoideum (Social amoeba): iunH, Probable ribonucleoside hydrolase (Q7KWM9; curator inference)
- Escherichia coli (strain 55989 / EAEC): rihB, Pyrimidine-specific ribonucleoside hydrolase RihB (B7LAI5; by sequence model)
- Escherichia coli (strain ATCC 8739 / DSM 1576 / NBRC 3972 / NCIMB 8545 / WDCM 00012 / Crooks): rihB, Pyrimidine-specific ribonucleoside hydrolase RihB (B1IYA8; by sequence model)
- Escherichia coli (strain K12 / DH10B): rihB, Pyrimidine-specific ribonucleoside hydrolase RihB (B1X860; by sequence model)
- Escherichia coli (strain K12 / MC4100 / BW2952): rihB, Pyrimidine-specific ribonucleoside hydrolase RihB (C4ZU12; by sequence model)
- Escherichia coli (strain K12): rihB, Pyrimidine-specific ribonucleoside hydrolase RihB (P33022)
- Escherichia coli (strain SE11): rihB, Pyrimidine-specific ribonucleoside hydrolase RihB (B6I8L3; by sequence model)
- Escherichia coli (strain SMS-3-5 / SECEC): rihB, Pyrimidine-specific ribonucleoside hydrolase RihB (B1LKQ9; by sequence model)
- Escherichia coli (strain UTI89 / UPEC): rihB, Pyrimidine-specific ribonucleoside hydrolase RihB (Q1R9R0; by sequence model)
- Escherichia coli O127:H6 (strain E2348/69 / EPEC): rihB, Pyrimidine-specific ribonucleoside hydrolase RihB (B7UFH8; by sequence model)
- Escherichia coli O139:H28 (strain E24377A / ETEC): rihB, Pyrimidine-specific ribonucleoside hydrolase RihB (A7ZNY5; by sequence model)
- Escherichia coli O157:H7: rihB, Pyrimidine-specific ribonucleoside hydrolase RihB (Q8XE94; by sequence model)
- Escherichia coli O157:H7 (strain EC4115 / EHEC): rihB, Pyrimidine-specific ribonucleoside hydrolase RihB (B5YWV3; by sequence model)
- Escherichia coli O17:K52:H18 (strain UMN026 / ExPEC): rihB, Pyrimidine-specific ribonucleoside hydrolase RihB (B7N5C5; by sequence model)
- Escherichia coli O1:K1 / APEC: rihB, Pyrimidine-specific ribonucleoside hydrolase RihB (A1AD20; by sequence model)
- Escherichia coli O45:K1 (strain S88 / ExPEC): rihB, Pyrimidine-specific ribonucleoside hydrolase RihB (B7MF76; by sequence model)
- Escherichia coli O6:H1 (strain CFT073 / ATCC 700928 / UPEC): rihB, Pyrimidine-specific ribonucleoside hydrolase RihB (Q8FFT8; by sequence model)
- Escherichia coli O6:K15:H31 (strain 536 / UPEC): rihB, Pyrimidine-specific ribonucleoside hydrolase RihB (Q0TFS8; by sequence model)
- Escherichia coli O7:K1 (strain IAI39 / ExPEC): rihB, Pyrimidine-specific ribonucleoside hydrolase RihB (B7NMX6; by sequence model)
- Escherichia coli O8 (strain IAI1): rihB, Pyrimidine-specific ribonucleoside hydrolase RihB (B7M510; by sequence model)
- Escherichia coli O81 (strain ED1a): rihB, Pyrimidine-specific ribonucleoside hydrolase RihB (B7MX26; by sequence model)
- Escherichia coli O9:H4 (strain HS): rihB, Pyrimidine-specific ribonucleoside hydrolase RihB (A8A225; by sequence model)
- Escherichia fergusonii (strain ATCC 35469 / DSM 13698 / CCUG 18766 / IAM 14443 / JCM 21226 / LMG 7866 / NBRC 102419 / NCTC 12128 / CDC 0568-73): rihB, Pyrimidine-specific ribonucleoside hydrolase RihB (B7LVC3; by sequence model)
- Shigella boydii serotype 4 (strain Sb227): rihB, Putative pyrimidine-specific ribonucleoside hydrolase RihB (Q31YW9)
- Shigella dysenteriae serotype 1 (strain Sd197): rihB, Putative pyrimidine-specific ribonucleoside hydrolase RihB (Q32ER0)
- Shigella flexneri: rihB, Pyrimidine-specific ribonucleoside hydrolase RihB (Q83KF1; by sequence model)
- Shigella flexneri serotype 5b (strain 8401): rihB, Pyrimidine-specific ribonucleoside hydrolase RihB (Q0T2W2; by sequence model)
- Shigella sonnei (strain Ss046): rihB, Pyrimidine-specific ribonucleoside hydrolase RihB (Q3Z044; by sequence model)

Literature: PMID:11027694, PMID:14993681, PMID:12325375, PMID:15130467
